Mag (MGI:MGI:96912)
GO-CAM causal activity model. Organism: Mus musculus.

Annotated activities:
- Mag acts causally upstream of or within axon regeneration [genetic interaction: PMID 20731761]
- Mag acts causally upstream of or within transmission of nerve impulse [mutant phenotype: PMID 20071523]
- Mag has protein binding; input Rtn4r [physical interaction: PMID 12839991]
Other statements:
- Mag (located in myelin sheath (part of brain)) [direct assay: PMID 11283023]
- Mag (located in myelin sheath adaxonal region) [direct assay: PMID 12718855]
- Mag (located in myelin sheath) [direct assay: PMID 24101522]
- Mag (located in paranode region of axon) [direct assay: PMID 27583434]